MNXR147996: (2R,3S)-2,3-dimethylmalate hydro-lyase (dimethylmaleate-forming)

Reaction: dimethylmaleate (MNXM731917) + H2O (WATER) = (2R,3S)-2,3-Dimethylmalate (MNXM741753)
Not balanced or not checked.
Compounds:
- dimethylmaleate (MNXM731917; chebi:17081), C6H6O4, charge -2, SMILES C/C(C(=O)[O-])=C(\C)C(=O)[O-]
- H2O (WATER; mnx:WATER), H2O, charge 0, SMILES [H]O[H]
- (2R,3S)-2,3-Dimethylmalate (MNXM741753; seedM:cpd02292)

The same reaction in each source database:
- ModelSEED rxn02203 ((2R,3S)-2,3-dimethylmalate hydro-lyase (dimethylmaleate-forming)): (2R,3S)-2,3-Dimethylmalate = H2O + Dimethylmaleic acid
